DUMP biosynthesis in Bartonella bacilliformis (strain ATCC 35685 / KC583 / Herrer 020/F12,63)

Class: Pyrimidine metabolism

Sub-pathway: dUMP from dCTP (dUTP route)
Step 2 of 2: Deoxyuridine 5'-triphosphate nucleotidohydrolase, gene dut (BARBAKC583_0178), UniProt A1URB3, EC 3.6.1.23
  dUTP + H2O = dUMP + diphosphate + H(+) [RHEA:10248]
  Cofactors: Mg(2+)
  Evidence for the pathway: by sequence model
